A compound

## Properties
* Formula: C10H6F17NO2S
* Exact mass: 526.9848
* Mol weight: 527.20

## Classification
* Pesticides > Pesticides > Insecticides > Others

This compound is Sulfluramid.
KEGG compound C18766

## Cross-references
* CAS: 4151-50-2
* PubChem: 124489440
* ChEBI: 81945
